Target: PIGO
Organism: Homo sapiens
Identifier: Q8TEQ8
Protein name: GPI ethanolamine phosphate transferase 3, catalytic subunit

Regulation collected from pathway and interaction resources:
PIGG (GPI ethanolamine phosphate transferase 2, catalytic subunit) activates PIGO [SIGNOR; PMID 15632136]

Intercellular roles and location: cell surface, intracellular, transmembrane